Reaction: 1D-myo-inositol 1,4,5-trisphosphate + Dag hs 20 4 20 4 = Pail45p hs 20 4 20 4 + H2O
Not balanced or not checked.
Compounds:
- 1D-myo-inositol 1,4,5-trisphosphate (MNXM1103971; chebi:203600), C6H9O15P3, charge -6, SMILES O=P([O-])([O-])O[C@@H]1[C@H](O)[C@H](O)[C@@H](OP(=O)([O-])[O-])[C@H](OP(=O)([O-])[O-])[C@H]1O
- Dag hs 20 4 20 4 (MNXM146141; biggM:dag_hs_20_4_20_4)
- Pail45p hs 20 4 20 4 (MNXM147567; biggM:pail45p_hs_20_4_20_4)
- H2O (WATER; mnx:WATER), H2O, charge 0, SMILES [H]O[H]

The same reaction in each source database:
- BiGG: H+ + 1D myo Inositol 1 4 5 trisphosphate C6H9O15P3 + Dag hs 20 4 20 4[c] = H2O H2O + Pail45p hs 20 4 20 4[c]

Names: PI45PLC 20 4 20 4

Source identifiers: BiGG PI45PLC_20_4_20_4
MetaNetX MNXR102744
